imidazole glycerol phosphate synthase

Organism: Escherichia coli K-12

Subunits:
Imidazole glycerol phosphate synthase subunit hisH (hisH, UniProt P60595), EC 2.4.2.-. Involved in transferase activity, transferring pentosyl groups. IGPS catalyzes the conversion of PRFAR and glutamine to IGP, AICAR and glutamate. The hisH subunit provides the glutamine amidotransferase activity that produces the ammonia necessary to hisF for the synthesis of IGP and AICAR.
Imidazole glycerol phosphate synthase subunit hisF (hisF, UniProt P60664), EC 4.1.3.-. Involved in catalytic activity. IGPS catalyzes the conversion of PRFAR and glutamine to IGP, AICAR and glutamate. The hisF subunit catalyzes the cyclization activity that produces IGP and AICAR from PRFAR using the ammonia provided by the hisH subunit.

Reactions catalysed:
Phosphoribulosylformimino-AICAR-P + L-Glutamine => L-Glutamic acid + Hydrogen Ion + 5-Aminoimidazole-4-carboxamide + D-Erythro-imidazole-glycerol-phosphate
L-Glutamine + PhosphoribosylformiminoAICAR-phosphate => 5-Aminoimidazole-4-carboxamide + D-Erythro-imidazole-glycerol-phosphate + Hydrogen Ion + L-Glutamic acid